Relations of Homo sapiens G6PC3 in HumanCyc, through Pathway Commons
These relations were computed from reaction records, so a cited paper may support only one of the underlying steps.

G6PC3 catalyses a step that follows the step catalysed by ADPGK [PMID 12965222]; PGM1 [PMID 2533352, 12965222]; PGM2 [PMID 2533352, 12965222].
G6PC3 catalyses a step that precedes the step catalysed by ADPGK [PMID 12965222]; B4GALT1 [PMID 11947697, 12965222]; B4GALT2 [PMID 9405390, 12965222]; H6PD [PMID 2156506, 8384451, 10349511, 11946414, 12831846, 12965222 and 1 more]; LALBA [PMID 11947697, 12965222].